Indomethacin
Canis lupus familiaris, Comparative Toxicogenomics Database, MeSH D007213

Indomethacin results in decreased activity of protein alternative form:
- PTGS1 (PMID 12242329)

Interactions in context:
- Indomethacin promotes the reaction [mastoparan results in increased secretion of HEXB protein] (PMID 21671308)

Effects on cell and tissue processes:
- Indomethacin results in decreased glomerular filtration, in Kidney (PMID 2221102)
- Indomethacin inhibits the reaction [Taurocholic Acid results in decreased regulation of blood pressure], in Cardiovascular System (PMID 3353585)
- Indomethacin results in increased regulation of blood pressure, in Cardiovascular System (PMID 451350)
- Indomethacin results in increased renal sodium excretion, in Urinary Tract (PMID 1238989)
- Halothane inhibits the reaction [Indomethacin promotes the reaction [Oxygen deficiency results in increased vasoconstriction]], in Lung (PMID 2108811)
- Indomethacin promotes the reaction [Oxygen deficiency results in increased vasoconstriction], in Lung (PMID 10485788, 2108811)
- Indomethacin results in increased vasoconstriction, in Myocardium, Coronary Vessels (PMID 8595615)
- Indomethacin results in increased vasoconstriction, in Mesenteric Arteries (PMID 451350)
- Indomethacin inhibits the reaction [[Amiodarone co-treated with Polysorbates] results in increased vasodilation], in Coronary Vessels, Endothelium (PMID 15868001)
- Indomethacin inhibits the reaction [Oxygen deficiency results in increased vasodilation], in Kidney, Blood Vessels (PMID 7219020)
- Indomethacin results in decreased vasodilation, in Kidney, Blood Vessels (PMID 1238989, 2221102, 726937)
